One subsystem of Curated model of A. baumannii AB5075 (BioModels MODEL2406250009), a genome-scale metabolic model of Acinetobacter baumannii AB5075: 3 reactions and 5 genes.
The model assigns no subsystems; reactions are grouped by the KEGG pathway of their KEGG reaction, so a group may be only a fragment of its pathway.

reaction | equation | compartment | EC | gene rule | PMID
Aminobutyraldehyde dehydrogenase | 4-Aminobutanal + H2O + Nicotinamide adenine dinucleotide => 4-Aminobutanoate + 2 H+ + Nicotinamide adenine dinucleotide - reduced | cytosol | 1.2.1.3, 1.2.1.-, 1.2.1.19 | ABUW_2496 or ABUW_2802 | -
Aspartate 1-decarboxylase | L-Aspartate + H+ => Beta-Alanine + CO2 | cytosol | 4.1.1.15, 4.1.1.11 | ABUW_1110 or ABUW_3100 | -
Pantothenate synthase | Beta-Alanine + ATP + (R)-Pantoate => AMP + H+ + (R)-Pantothenate + Diphosphate | cytosol | 6.3.2.1 | ABUW_3295 | -

Genes: ABUW_2496, ABUW_2802, ABUW_1110, ABUW_3100, ABUW_3295

Subsystem: beta-Alanine metabolism